Ginkgolide B
Organism: Homo sapiens

Receptors in cell-cell communication lists:
NR1I2 (Nuclear receptor subfamily 1 group I member 2): listed by MetaLinksDB; metabolite activation; score 700
PTAFR (Platelet-activating factor receptor): listed by MetaLinksDB; metabolite binding; score 895; score 956